RA biosynthesis pathway

Organism: Homo sapiens
Source: Reactome R-HSA-5365859

The major activated retinoid, all-trans-retinoic acid (atRA) is produced by the dehydrogenation of all-trans-retinol (atROL) by members of the short chain dehydrogenase/reductase (SDR) and aldehyde dehydrogenase (RALDH) gene families (Das et al. 2014, Napoli 2012).
References, PMID: 24393720, 21621639

Parent pathway: Signaling by Retinoic Acid

Steps, following the curated links (steps without a link are placed after those that make their inputs):

Step 1: RDH11,14,DHRS3,DRHS4 reduce atRAL to atROL
NADPH + atRAL + H+ → atROL + NADP+
Compartment: cytosol
Catalysed by: RDH11,14,DHRS3,DHRS4 [endoplasmic reticulum membrane], all-trans-retinol dehydrogenase (NADP+) activity (EC 1.1.1.300)
Multiple reductases may contribute to the reduction of all-trans-retinal (atRAL) to all-trans-retinol (atROL), including RDH11 (aka PSDR1, RalR1), RDH14, DHRS3 (aka retSDR1, RDH17) and DHRS4 (aka RRD, SCAD-SRL) (Haeseleer et al. 1998, Haeseleer et al. 2002, Kedishvili et al. 2002, Lin et al. 2001, Zhen et al. 2003, Belyaeva et al. 2008).
Where:
  atRAL = all-trans-retinal
  atROL = all-trans-retinol
  RDH11,14,DHRS3,DHRS4 = any of DHRS3, RDH11, DHRS4, RDH14
References, PMID: 9705317, 12680773, 18039331, 12036956, 11245473, 12226107

Step 2: ADH1A,1C,4 oxidise atROL to atRAL in vitro
atROL + NAD → atRAL + NADH + H+
Compartment: cytosol
Catalysed by: ADH1A,1C,4 dimers, all-trans-retinol dehydrogenase (NAD+) activity (EC 1.1.1.105)
Some alcohol dehydrogenases (ADHs) utilise NAD+ as cofactor to reversibly oxidise all-trans-retinol (atROL) to all-trans-retinal (atRAL), a retinoid aldehyde, in vitro (von Bahr-Lindstrom et al. 1986, Ikuta et al. 1986, von Bahr-Lindstrom et al. 1991, Xie et al. 1997). ADH1A (ADH1) and ADH4 have high activity and ADH1C (ADH3) has low activity with non-physiological amounts of retinol in vitro. ADH1A and ADH1C metabolize toxic amounts of retinol in vivo, but ADH4 does not. Physiological contributions of ADHs to retinol metabolism have not been demonstrated, in contrast to RDHs.
Where:
  ADH1A,1C,4 dimers = any of ADH1A:2Zn2+ dimer, ADH4:2Zn2+ dimer, ADH1C:2Zn2+ dimer
  ADH1A:2Zn2+ dimer = complex of 2 ADH1A, 4 Zn2+
  ADH4:2Zn2+ dimer = complex of 2 ADH4, 4 Zn2+
  ADH1C:2Zn2+ dimer = complex of 2 ADH1C, 2 Zn2+
References, PMID: 2935875, 3013304, 9228021, 1889753
Follows, from another pathway: STRA6 transports atROL from extracellular region to cytosol (in The canonical retinoid cycle in rods (twilight vision))
Followed by: step 4

Step 3: Multiple RDHs convert atROL into atRAL
atROL + NAD → atRAL + NADH + H+
Compartment: cytosol
Catalysed by: RDH10,16,DHRS9,RDHE2 [endoplasmic reticulum membrane], all-trans-retinol dehydrogenase (NAD+) activity (EC 1.1.1.105)
Multiple retinol dehydrogenases (RDH), members of the short-chain dehydrogenase/reductase (SDR) gene family, are candidates for catalysing conversion of retinol into retinal under physiological conditions (Napoli 2012). These include RDH16 (aka RoDH-4, RDH-E, Rdh1), RDH10, DHRS9 (aka retSDR8) and RDHE2. Two of these, Rdh1 (human ortholog RDH16) and Rdh10 (human ortholog RDH10), have been knocked out in mice and display RA-associated phenotypes. Both are membrane bound oxidoreductases that reversibly catalyse the first and rate limiting step in retinoic acid biosynthesis, and use NAD+ as cofactor to the corresponding aldehyde all trans retinal (atRAL) (Gough et al. 1998, Jurukovski et al. 1999, Pecozzi et al. 2003). The other RDH are currently under study, but have not been ablated in mice.
Where:
  RDH10,16,DHRS9,RDHE2 = any of RDH10, RDH16, DHRS9, SDR16C5
References, PMID: 9677409, 21621639, 10329026, 14596915
Follows, from another pathway: STRA6 transports atROL from extracellular region to cytosol (in The canonical retinoid cycle in rods (twilight vision))
Followed by: step 4

Step 4: ALDHs oxidise atRAL to atRA
atRAL + H2O + NAD → atRA + NADH + H+
Compartment: cytosol
Catalysed by: ALDH1A1,2,3 tetramers, retinal dehydrogenase (NAD+) activity (EC 1.2.1.36)
Several aldehyde dehydrogenases catalyse the irreversible oxidation of retinal to retinoic acid. ALDH1A1, 2 and 3 utilise NAD+ as cofactor to oxidise all-trans-retinal (atRAL) to all-trans-retinoic acid (atRA). They are cytosolic enzymes which are functional in their homotetrameric states (Yoshida et al. 1993, Duester 2008, Bchini et al. 2013).
Where:
  atRA = all-trans-retinoic acid
  ALDH1A1,2,3 tetramers = any of ALDH1A1 tetramer, RALDH2 tetramer, ALDH6 tetramer
  ALDH1A1 tetramer = complex of 4 ALDH1A1
  RALDH2 tetramer = complex of 4 ALDH1A2
  ALDH6 tetramer = complex of 4 ALDH1A3
References, PMID: 8493914, 23220587, 18805086
Followed by: step 5
Leads on, in another pathway, to: FABP5 binds atRA (in Signaling by Retinoic Acid); SUMO-CRABP2 binds atRA (in Signaling by Retinoic Acid)

Step 5: CRABP1 binds atRA
atRA + SUMO-K-CRABP1 → SUMO-CRABP1:atRA
Compartment: cytosol
All-trans-retinoic acid (atRA) metabolism can be mediated by CYP26 degradation. Cellular retinol-binding protein I (CRABP1) binds and delivers atRA to CY26 enzymes (Noy 2000).
Where:
  SUMO-K-CRABP1: with sumoylated lysine
  SUMO-CRABP1:atRA = complex of atRA, SUMO-K-CRABP1
References, PMID: 10839978
Followed by: step 6

Step 6: CYP26A1,B1,C1 4-hydroxylate atRA
SUMO-CRABP1:atRA + NADPH + O2 + H+ → 4OH-atRA + H2O + SUMO-K-CRABP1 + NADP+
Compartment: cytosol
Catalysed by: CYP26A1,B1,C1 [endoplasmic reticulum membrane], retinoic acid 4-hydroxylase activity
All-trans-retinoic acid (atRA) is a biologically activated metabolite of vitamin A (retinol) and is essential for reproduction, embryonic development, growth, and multiple processes in the adult, including energy balance, neurogenesis, and the immune response. Cytochrome P450 26A1 and B1 (CYP26A1 and B1) play a key role in retinoid metabolism (Ross & Zolfaghari 2011). They 4-hydroxylate all-trans-retinoic acid (atRA), delivered by CRABP1, to form all-trans-4-hydroxyretinoic acid (4OH-atRA) which can then be eliminated from the body. CYP26A1 and B1 are also able to 4-hydroxylate 9-cis-retinoic acid and 13-cis-retinoic acid (9cRA and 13cRA respectively) in vitro. These enzymes are also produce 18-hydroxy and 4-oxo forms of these retinoic acids (not shown here).
The inactivation of RA by CYP26B1 is essential for postnatal survival and maintenance of the undifferentiated state of male germ cells during embryonic development in Sertoli cells. Excessive RA also has teratogenic effects in the limb and craniofacial skeleton. Defects in CYP26B1 can cause radiohumeral fusions with other skeletal and craniofacial anomalies (RHFCA; MIM:614416) (Laue et al. 2011).
Where:
  4OH-atRA = all-trans-4-hydroxyretinoic acid
  CYP26A1,B1,C1 = any of CYP26A1, CYP26B1, CYP26C1
References, PMID: 22019272, 21529158, 14532297

Step 7: RDH13 reduces atRAL to atROL
atRAL + NADPH + H+ → atROL + NADP+
Compartment: mitochondrial intermembrane space
Catalysed by: RDH13 [mitochondrial inner membrane], all-trans-retinol dehydrogenase (NADP+) activity (EC 1.1.1.300)
Multiple reductases may contribute to the reduction of all-trans-retinal (atRAL) to all-trans-retinol (atROL). Human retinol dehydrogenase 13 (RDH13) is located on the outer surface of the mitochondrial inner membrane where it is thought to protect mitochondria against oxidative stress associated with the highly reactive retinaldehyde (Belyaeva et al. 2008).
References, PMID: 18039331

Step 8: AKR1C3 reduces atRAL to atROL
NADPH + atRAL + H+ → atROL + NADP+
Compartment: cytosol
Catalysed by: AKR1C3, all-trans-retinol dehydrogenase (NADP+) activity (EC 1.1.1.300)
The cytosolic aldo-keto reductase 1C3 (AKR1C3) can reduce all-trans-retinal (atRAL) to all-trans-retinol (atROL) (Ruiz et al. 2011). AKR1C3 functions to reduce synthesis of atRA to prevent toxic or teratogenic effects of excess atRA.
References, PMID: 21851338

Step 9: ALDH8A1 oxidises 9cRAL to 9cRA
9cRAL + H2O + NAD → NADH + 9cRA + H+
Compartment: cytosol
Catalysed by: ALDH8A1, retinal dehydrogenase (NAD+) activity (EC 1.2.1.36)
Aldehyde dehydrogenase family 8 member A1 (ALDH8A1, ALDH12) can preferentially mediate the oxidation of 9-cis-retinal (9cRAL) into the retinoid X receptor ligand 9-cis-retinoic acid (9cRA) (Lin & Napoli 2000). ALDH8A1 might function in the pathway of 9-cis-retinal metabolism.
Where:
  9cRAL = 9-cis-retinal
  9cRA = 9-cis-retinoic acid
References, PMID: 11007799
Followed by: step 10

Step 10: CYP26C1 4-hydroxylates 9cRA
NADPH + O2 + 9cRA + H+ → 4OH-9cRA + H2O + NADP+
Compartment: cytosol
Catalysed by: CYP26C1 [endoplasmic reticulum membrane], retinoic acid 4-hydroxylase activity
Endogenous retinoic acids (RA) which play a role in gene regulation exist as either cis or trans isomers. While CYP26C1 can also hydroxylate the trans form, it is unique in 4-hydroxylating the 9-cis isomer of RA (9cRA) in vitro (Taimi et al. 2004). However, the importance of 9cRA as an endogenous retinoid outside of the pancreas has not been demonstrated.
Where:
  4OH-9cRA = 9-cis-4-hydroxyretinoic acid
References, PMID: 14532297

Step 11: RDH5,RDH11 oxidise 11cROL to 11cRAL
11cROL + NAD → NADH + 11cRAL + H+
Compartment: cytosol
Catalysed by: RDH5, RDH11 [endoplasmic reticulum membrane], all-trans-retinol dehydrogenase (NAD+) activity (EC 1.1.1.105)
11-cis-retinol dehydrogenase (RDH5) and RDH11 catalyse the final step in the biosynthesis of 11-cis-retinal (11cRAL), the universal chromophore of visual pigments, whereas RDH8, RDH12, and DHRS3 (retSDR1) catalyze the conversion of all-trans-retinal (atRAL) into all-trans-retinol (atROL) to maintain the cycle (Parker & Crouch 2010). Defects in the RDH5 gene can cause fundus albipunctatus (RPA; MIM:136880), a rare form of stationary night blindness characterised by a delay in the regeneration of cone and rod photopigments (Yamamoto et al. 1999).
Where:
  11cROL = 11-cis-retinol
  11cRAL = 11-cis-retinal
  RDH5, RDH11 = any of RDH11, RDH5
References, PMID: 10369264, 20801113

Genes (22): ADH1A, ADH1C, ADH4, AKR1C3, ALDH1A1, ALDH1A2, ALDH1A3, ALDH8A1, CRABP1, CYP26A1, CYP26B1, CYP26C1, DHRS3, DHRS4, DHRS9, RDH10, RDH11, RDH13, RDH14, RDH16, RDH5, SDR16C5